Organism: Alkalilimnicola ehrlichii (strain ATCC BAA-1101 / DSM 17681 / MLHE-1)

Sub-pathway: chorismate from D-erythrose 4-phosphate and phosphoenolpyruvate
Step 3 of 7: 3-dehydroquinate dehydratase, gene aroQ (Mlg_0024), UniProt Q0ACQ4, EC 4.2.1.10
  3-dehydroquinate = 3-dehydroshikimate + H2O [RHEA:21096]
  Function: Catalyzes a trans-dehydration via an enolate intermediate.
  Evidence for the pathway: by sequence model
Step 4 of 7: Shikimate dehydrogenase (NADP(+)), gene aroE (Mlg_2825), UniProt Q0A4S2, EC 1.1.1.25
  shikimate + NADP(+) = 3-dehydroshikimate + NADPH + H(+) [RHEA:17737]
  Function: Involved in the biosynthesis of the chorismate, which leads to the biosynthesis of aromatic amino acids. Catalyzes the reversible NADPH linked reduction of 3-dehydroshikimate (DHSA) to yield shikimate (SA).
  Evidence for the pathway: by sequence model
Step 6 of 7: 3-phosphoshikimate 1-carboxyvinyltransferase, gene aroA (Mlg_0929), UniProt Q0AA54, EC 2.5.1.19
  3-phosphoshikimate + phosphoenolpyruvate => 5-O-(1-carboxyvinyl)-3-phosphoshikimate + phosphate [RHEA:21256]
  Location: Cytoplasm
  Function: Catalyzes the transfer of the enolpyruvyl moiety of phosphoenolpyruvate (PEP) to the 5-hydroxyl of shikimate-3-phosphate (S3P) to produce enolpyruvyl shikimate-3-phosphate and inorganic phosphate.
  Evidence for the pathway: by sequence model
Step 7 of 7: Chorismate synthase, gene aroC (Mlg_1226), UniProt Q0A9B2, EC 4.2.3.5
  5-O-(1-carboxyvinyl)-3-phosphoshikimate = chorismate + phosphate [RHEA:21020]
  Cofactors: FMNH2
  Evidence for the pathway: by sequence model

Pathway: chorismate biosynthesis (metabolic intermediate biosynthesis) in Alkalilimnicola ehrlichii (strain ATCC BAA-1101 / DSM 17681 / MLHE-1).
